Type: synthetic organic

Targets:
- TRPML1 [MCOLN1] (inhibitor, inhibition; pIC50 6.4; human; PMID 33859333)
- TRPML2 [MCOLN2] (inhibitor, inhibition; pIC50 5.3; human; PMID 33859333)
- TRPML3 [MCOLN3] (inhibitor, inhibition; pIC50 4.8; human; PMID 33859333)

Ligand: PRU-10